GMP biosynthesis in Corynebacterium diphtheriae (strain ATCC 700971 / NCTC 13129 / Biotype gravis)

Class: Purine metabolism

Sub-pathway: GMP from XMP (L-Gln route)
Step 1 of 1: GMP synthase [glutamine-hydrolyzing], gene guaA (DIP0595), UniProt P60499, EC 6.3.5.2
  XMP + L-glutamine + ATP + H2O = GMP + L-glutamate + AMP + diphosphate + 2 H(+) [RHEA:11680]
  Evidence for the pathway: by sequence model
